MNXR149053: butyryl-[acyl-carrier protein]:malonyl-[acyl-carrier-protein] C-acyltransferase (decarboxylating)

Reaction: CO2 (MNXM13) + 3-Oxohexanoyl-[acp] (MNXM728607) + ACP (MNXM740696) = Butyryl-ACP (MNXM728734) + Malonyl-acyl-carrierprotein- (MNXM731940)
Not balanced or not checked.
Compounds:
- CO2 (MNXM13; chebi:16526), CO2, charge 0, SMILES O=C=O
- 3-Oxohexanoyl-[acp] (MNXM728607; seedM:cpd11486)
- ACP (MNXM740696; seedM:cpd11493)
- Butyryl-ACP (MNXM728734; seedM:cpd11464)
- Malonyl-acyl-carrierprotein- (MNXM731940; seedM:cpd11492)
EC numbers: 2.3.1.179 (beta-ketoacyl-[acyl-carrier-protein] synthase II); 2.3.1.180 (beta-ketoacyl-[acyl-carrier-protein] synthase III); 2.3.1.41 (beta-ketoacyl-[acyl-carrier-protein] synthase I); 2.3.1.85 (fatty-acid synthase system); 2.3.1.86 (fatty-acyl-CoA synthase system)

The same reaction in each source database:
- ModelSEED rxn05346 (butyryl-[acyl-carrier protein]:malonyl-[acyl-carrier-protein] C-acyltransferase (decarboxylating); 3-oxo-hexanoyl-[acyl-carrier protein] synthase; 3-oxoacyl-[acyl-carrier-protein] synthase; 3-oxoacyl-[acyl-carrier-protein] synthase (n-C6:0); 3-oxoacyl-[acyl-carrier-protein] synthase III, beta-ketoacyl-ACP synthase III / 3-ketoacyl-acyl carrier protein synthase III (KAS III); 3-oxoacyl-[acyl-carrier-protein] synthase homolog; 3oxoacyl-acp synthase (c6:0); C-acyltransferase (decarboxylating); R04952; butyryl-[acyl-carrier protein]:malonyl-[acyl-carrier-protein]): Butyryl-ACP + Malonyl-acyl-carrierprotein- = CO2 + 3-Oxohexanoyl-[acp] + ACP
- ModelSEED rxn25639 (3-oxo-hexanoyl-[acyl-carrier protein] synthase; 3-oxoacyl-[acyl-carrier-protein] synthase; 3-oxoacyl-[acyl-carrier-protein] synthase (n-C6:0); 3-oxoacyl-[acyl-carrier-protein] synthase III, beta-ketoacyl-ACP synthase III / 3-ketoacyl-acyl carrier protein synthase III (KAS III); 3-oxoacyl-[acyl-carrier-protein] synthase homolog; 3oxoacyl-acp synthase (c6:0); C-acyltransferase (decarboxylating); RXN-9516.m; butyryl-[acyl-carrier protein]:malonyl-[acyl-carrier-protein]; butyryl-[acyl-carrier protein]:malonyl-[acyl-carrier-protein] C-acyltransferase (decarboxylating)): Butyryl-ACP + Malonyl-acyl-carrierprotein- = CO2 + 3-Oxohexanoyl-[acp] + ACP
- ModelSEED rxn31268 (3-oxoacyl-[acyl-carrier-protein] synthase III, chloroplast / beta-ketoacyl-ACP synthase III / 3-ketoacyl-acyl carrier protein synthase III (KAS III); 3-oxo-hexanoyl-[acyl-carrier protein] synthase; 3-oxoacyl-[acyl-carrier-protein] synthase; 3-oxoacyl-[acyl-carrier-protein] synthase (n-C6:0); 3-oxoacyl-[acyl-carrier-protein] synthase III, beta-ketoacyl-ACP synthase III / 3-ketoacyl-acyl carrier protein synthase III (KAS III); 3-oxoacyl-[acyl-carrier-protein] synthase homolog; 3oxoacyl-acp synthase (c6:0); C-acyltransferase (decarboxylating); R_R04952_p; butyryl-[acyl-carrier protein]:malonyl-[acyl-carrier-protein]; butyryl-[acyl-carrier protein]:malonyl-[acyl-carrier-protein] C-acyltransferase (decarboxylating)): Butyryl-ACP + Malonyl-acyl-carrierprotein- = CO2 + 3-Oxohexanoyl-[acp] + ACP
- ModelSEED rxn38482 (3-oxo-hexanoyl-[acyl-carrier protein] synthase; 3-oxoacyl-[acyl-carrier-protein] synthase; 3-oxoacyl-[acyl-carrier-protein] synthase (n-C6:0); 3-oxoacyl-[acyl-carrier-protein] synthase III, beta-ketoacyl-ACP synthase III / 3-ketoacyl-acyl carrier protein synthase III (KAS III); 3-oxoacyl-[acyl-carrier-protein] synthase homolog; 3oxoacyl-acp synthase (c6:0); C-acyltransferase (decarboxylating); RXN-9516.e; butyryl-[acyl-carrier protein]:malonyl-[acyl-carrier-protein]; butyryl-[acyl-carrier protein]:malonyl-[acyl-carrier-protein] C-acyltransferase (decarboxylating)): Butyryl-ACP + Malonyl-acyl-carrierprotein- = CO2 + 3-Oxohexanoyl-[acp] + ACP
